MNXR200393: reaction in the MetaNetX namespace

Reaction: diphosphate (MNXM11) + (L-homoseryl)adenylate (MNXM1560073) = H(+) (MNXM1) + L-homoserine (MNXM353) + ATP (MNXM3)
Mass and charge balanced.

The same reaction in each source database:
- MetaCyc RXN-23925: L-homoserine + ATP + H+ => (L-homoseryl)adenylate + diphosphate
